Reaction: Apaf-1 + Caspase-9 cleaved-XIAP complex <-> Apaf-1-Caspase-9 cleaved-XIAP complex (SABIO-RK)

Homo sapiens: enzyme, APAF1 (O14727), CASP9 (P55211), XIAP (P98170), APAF1 (O14727), CASP9 (P55211), XIAP (P98170). Source: Mathematical modeling identifies inhibitors of apoptosis as mediators of positive feedback and bistability (PMID 16978046).
  - Caspase-9 cleaved-XIAP complex + Apaf-1 => Apaf-1-Caspase-9 cleaved-XIAP complex